One subsystem of OptFlux repository model iMA871, a genome-scale metabolic model of an organism that the file does not name: 2 reactions.

1. UDP-N-acetylglucosamine 4-epimerase, EC 5.1.3.7
   UDP-N-acetyl-D-glucosamine_C17H27N3O17P2 <-> UDP-N-acetyl-D-galactosamine_C17H27N3O17P2  (cytoplasm)

2. Lumped reaction for biosynthesis of galactosaminogalactan
   0.754 UDP-galactose + 0.065 UDP-glucose_C15H24N2O17P2 + 0.181 UDP-N-acetyl-D-galactosamine_C17H27N3O17P2 -> Galactosaminogalactan + UDP_C9H14N2O12P2  (cytoplasm)

Subsystem: Galactosaminogalactan